Equation: (2E,6E)-farnesal + NAD(+) + H2O = (2E,6E)-farnesoate + NADH + 2 H(+)
Left side:
- (2E,6E)-farnesal [(2-trans,6-trans)-farnesal]: CHEBI:15894; formula C15H24O, charge 0; SMILES CC(C)=CCC/C(C)=C/CC/C(C)=C/C=O
- NAD(+) [NAD(1−)]: CHEBI:57540; formula C21H26N7O14P2, charge -1; SMILES NC(=O)c1ccc[n+]([C@@H]2O[C@H](COP(=O)([O-])OP(=O)([O-])OC[C@H]3O[C@@H](n4cnc5c(N)ncnc54)[C@H](O)[C@@H]3O)[C@@H](O)[C@H]2O)c1
- H2O [water]: CHEBI:15377; formula H2O, charge 0; SMILES O
Right side:
- (2E,6E)-farnesoate: CHEBI:83276; formula C15H23O2, charge -1; SMILES CC(C)=CCC/C(C)=C/CC/C(C)=C/C(=O)[O-]
- NADH [NADH(2−)]: CHEBI:57945; formula C21H27N7O14P2, charge -2; SMILES NC(=O)C1=CN([C@@H]2O[C@H](COP(=O)([O-])OP(=O)([O-])OC[C@H]3O[C@@H](n4cnc5c(N)ncnc54)[C@H](O)[C@@H]3O)[C@@H](O)[C@H]2O)C=CC1
- 2 x H(+) [hydron]: CHEBI:15378; formula H, charge 1; SMILES [H+]
Reaction SMILES (left to right): [H]C(=O)/C=C(\C)CC/C=C(\C)CCC=C(C)C.NC(=O)C1=CC=C[N+]([C@@H]2O[C@H](COP(=O)([O-])OP(=O)([O-])OC[C@H]3O[C@@H](N4C=NC5=C4N=CN=C5N)[C@H](O)[C@@H]3O)[C@@H](O)[C@H]2O)=C1.[H]O[H]>>CC(C)=CCC/C(C)=C/CC/C(C)=C/C(=O)[O-].NC(=O)C1=CN([C@@H]2O[C@H](COP(=O)([O-])OP(=O)([O-])OC[C@H]3O[C@@H](N4C=NC5=C4N=CN=C5N)[C@H](O)[C@@H]3O)[C@@H](O)[C@H]2O)C=CC1.[H+].[H+]
Status: approved, chemically balanced.
Specific form of: an aldehyde + NAD(+) + H2O = a carboxylate + NADH + 2 H(+) (RHEA:16185)

Enzymes curated in Swiss-Prot (5 proteins, 5 organisms):
- Homo sapiens (Human): ALDH3A2 (P51648; experimental; PMID:18035827)
- Macaca fascicularis (Crab-eating macaque) (Cynomolgus monkey): ALDH3A2 (Q60HH8; by similarity)
- Mus musculus (Mouse): Aldh3a2 (P47740; by similarity)
- Pongo abelii (Sumatran orangutan) (Pongo pygmaeus abelii): ALDH3A2 (Q5RF60; by similarity)
- Rattus norvegicus (Rat): Aldh3a2 (P30839; by similarity)

Literature: PMID:4631837, PMID:11598232, PMID:18035827, PMID:366103, PMID:23639754, PMID:6366103

Enzyme classification: EC 1.2.1.94, farnesal dehydrogenase
Gene Ontology function: GO:0120553 farnesal dehydrogenase (NAD+) activity
Cross-references: MetaCyc RXN-11619; KEGG R08146
Rhea entry RHEA:24216.
